Hydrogen sulfide biosynthesis in Xanthomonas campestris pv. campestris (strain 8004)

Class: Sulfur metabolism

Sub-pathway: sulfite from sulfate
Step 1 of 3: Sulfate adenylyltransferase subunit 2, gene cysD (XC_0993), UniProt Q4UY06, EC 2.7.7.4
  sulfate + ATP + H(+) = adenosine 5'-phosphosulfate + diphosphate [RHEA:18133]
  Function: With CysN forms the ATP sulfurylase (ATPS) that catalyzes the adenylation of sulfate producing adenosine 5'-phosphosulfate (APS) and diphosphate, the first enzymatic step in sulfur assimilation pathway. APS synthesis involves the formation of a high-energy phosphoric-sulfuric acid anhydride bond driven by GTP hydrolysis by CysN coupled to ATP hydrolysis by CysD.
  Evidence for the pathway: by sequence model
Step 3 of 3: Phosphoadenosine 5'-phosphosulfate reductase, gene cysH (XC_0990), UniProt Q4UY09, EC 1.8.4.8
  [thioredoxin]-disulfide + sulfite + adenosine 3',5'-bisphosphate + 2 H(+) = [thioredoxin]-dithiol + 3'-phosphoadenylyl sulfate [RHEA:11724]
  Location: Cytoplasm
  Function: Catalyzes the formation of sulfite from phosphoadenosine 5'-phosphosulfate (PAPS) using thioredoxin as an electron donor.
  Evidence for the pathway: by sequence model

Sub-pathway: hydrogen sulfide from sulfite (NADPH route)
Step 1 of 1: Sulfite reductase [NADPH] hemoprotein beta-component, gene cysI (XC_0991), UniProt Q4UY08, EC 1.8.1.2
  hydrogen sulfide + 3 NADP(+) + 3 H2O = sulfite + 3 NADPH + 4 H(+) [RHEA:13801]
  Cofactors: siroheme, [4Fe-4S] cluster
  Evidence for the pathway: by sequence model
